Organism: Escherichia coli K-12 MG1655
EC: 2.5.1.39
Location: Cell inner membrane; Multi-pass membrane protein
General function: Involved in prenyltransferase activity
Specific function: Synthesis of 3-octaprenyl-4-hydroxybenzoate

## Pathways
Secondary Metabolites: Ubiquinol biosynthesis (PW000981); Secondary Metabolites: Ubiquinol biosynthesis 2 (PW002036); Metabolic pathways (eco01100); Ubiquinone and other terpenoid-quinone biosynthesis (ec00130)

## Reactions
all-trans-Polyprenyl diphosphate + 4-Hydroxybenzoic acid + Geranyl-PP <=> 4-Hydroxy-3-polyprenylbenzoate + Pyrophosphate
4-Hydroxybenzoic acid + Octaprenyl diphosphate => Pyrophosphate + 3-Octaprenyl-4-hydroxybenzoate
all-trans-octaprenyl diphosphate + 4-Hydroxybenzoic acid => Pyrophosphate + 3-Octaprenyl-4-hydroxybenzoate

## Metabolites
3-Octaprenyl-4-hydroxybenzoate; 4-Hydroxy-3-polyprenylbenzoate; 4-Hydroxybenzoic acid; Farnesylfarnesylgeranyl-PP; Geranyl-PP; Octaprenyl diphosphate; Pyrophosphate

## Gene Ontology
Component: cell part; integral to membrane; intrinsic to membrane; membrane part
Function: catalytic activity; prenyltransferase activity; transferase activity; transferase activity, transferring alkyl or aryl (other than methyl) groups
Process: biosynthetic process; metabolic process

## References
PMID 8265357, PMID 9278503, PMID 15919996, PMID 16738553, PMID 8155731, PMID 1644758, PMID 1512213, PMID 1644192, PMID 7765507, PMID 8409922

Protein: 4-hydroxybenzoate octaprenyltransferase (ubiA, b4040, UniProt P0AGK1); also called 4-HB polyprenyltransferase